Organism: Homo sapiens
Source: CollecTRI2 (part 1 of 4)
Regulator class: candidate transcription cofactor
Content: signed links from curated resources and from text mining of abstracts (ExTRI2); counts in brackets are statements of an increase or a decrease

Activated targets (1029):
- ATF2: ExTRI2 (45 up, 1 down); PMID 33188182, 23591579, 7824938, 15916964, 17626013, 21626652, 20032497, 10913135 and 63 more
- ABCB4: ExTRI2; PMID 18474546, 20051532
- PTGIS: ExTRI2; PMID 18597804
- CD276: ExTRI2; PMID 17982670
- DAB2: ExTRI2; PMID 35441732
- MNDA: ExTRI2 (5 up, 0 down); PMID 18374989
- ZEB2: ExTRI2 (2 up, 0 down); PMID 26378039, 33326919
- STRA8: ExTRI2; PMID 30102701
- CD83: ExTRI2 (3 up, 0 down); PMID 19164127, 15477228, 15454113
- AQP4: ExTRI2 (4 up, 1 down); PMID 23805198, 24978642, 28715131, 28752625, 25100404
- PTGS2: ExTRI2 (198 up, 17 down); PMID 20121928, 17065197, 16516846, 27246851, 17404068, 21957142, 29875371, 16818793 and 156 more
- STAT3: ExTRI2 (14 up, 4 down); PMID 30478982, 20927590, 10521505, 10523640, 20871632, 18718531, 16046413, 28165482 and 10 more
- MIR30D: ExTRI2; PMID 29663360
- ALPP: ExTRI2 (9 up, 2 down); PMID 27395474, 15810631, 27106512, 23657597, 30012495, 28833827, 26879145, 37774945 and 3 more
- CX3CL1: ExTRI2 (3 up, 1 down); PMID 29170451, 30606080, 29628463, 15321787
- CCL17: ExTRI2 (3 up, 0 down); PMID 37110740, 28240436
- XRCC4: ExTRI2; PMID 36551554
- FCRL5: ExTRI2; PMID 27065451
- POSTN: ExTRI2 (3 up, 0 down); PMID 20571742, 15121739
- PTEN: ExTRI2; PMID 17699782, 22252525
- RHO: ExTRI2; PMID 22354990
- CALCR: ExTRI2; PMID 29192233
- IL1A: ExTRI2 (13 up, 0 down); PMID 21112343, 27480446, 33952842, 26858108, 28938400, 20086235, 30639873, 32198421 and 4 more
- IL3: ExTRI2; PMID 9774347
- YWHAZ: ExTRI2; PMID 35727063
- FGF23: ExTRI2; PMID 35216216
- TIAM1: ExTRI2 (3 up, 0 down); PMID 32801742
- IL33: ExTRI2 (3 up, 0 down); PMID 37392994, 34118645, 22460292
- TPSAB1: ExTRI2; PMID 12370311
- SFTPC (surfactant protein C): ExTRI2; PMID 26122393
- CYP27A1: ExTRI2 (4 up, 0 down); PMID 21134350, 29286073
- PRDM1 (PR/SET domain 1): ExTRI2; PMID 33344654
- HDAC2: ExTRI2; PMID 34333051
- MMP7: ExTRI2 (16 up, 0 down); PMID 20150185, 37814323, 21814482, 21999204, 28885729, 26116564, 29556339
- OGA: ExTRI2; PMID 35807237
- WNT5B: ExTRI2; PMID 33804101
- RAB11A: ExTRI2; PMID 17388783
- MMP1: ExTRI2 (101 up, 4 down); PMID 19714632, 16569638, 17106880, 21872446, 15102798, 38099475, 15610507, 21165206 and 71 more
- RPS6KA1: ExTRI2; PMID 27580989, 11278279
- HMOX1: ExTRI2 (122 up, 7 down); PMID 12586756, 16624973, 21071446, 28782507, 31243599, 16480751, 28831032, 30248308 and 93 more
- POU1F1: ExTRI2 (3 up, 0 down); PMID 27001263, 17380130
- TRIM63: ExTRI2 (2 up, 0 down); PMID 32735910
- RASSF1 (Ras association domain family member 1): ExTRI2; PMID 32764964, 19450668
- HSPB2: ExTRI2 (9 up, 0 down); PMID 21475886, 24140437, 35619094, 18407296, 17949962
- FZD2: ExTRI2; PMID 33804101
- PARP14: ExTRI2; PMID 29082699, 23045269
- KDR: ExTRI2 (3 up, 1 down); PMID 19265684, 36371601, 19834490
- TNFSF13B: ExTRI2 (5 up, 0 down); PMID 33123136, 24506956, 24780395, 22850273, 20089415, 19406831
- VCAN: ExTRI2; PMID 16643666
- SHBG: ExTRI2 (3 up, 0 down); PMID 22902540
- TLR2: ExTRI2 (7 up, 3 down); PMID 28377308, 22227093, 15125785, 26858108, 23447644, 22707717, 31845052, 28369600 and 2 more
- ZC3H12D: ExTRI2; PMID 22036805
- RHOB: ExTRI2 (14 up, 1 down); PMID 21084431, 20683666, 19995557, 26915688, 26388235
- MEF2C: ExTRI2 (4 up, 0 down); PMID 30095216, 27141946, 33610944, 25108436
- SFTPD: ExTRI2 (2 up, 0 down); PMID 25843005, 18657106
- SERPINB5: ExTRI2; PMID 34662721
- ICAM1: ExTRI2 (94 up, 4 down); PMID 17062505, 22166487, 21724992, 10484327, 15979056, 15275879, 21860531, 10506145 and 56 more
- IARS1: ExTRI2 (2 up, 0 down); PMID 26188513, 15952059
- GOT2: ExTRI2; PMID 27322603
- MRC1: ExTRI2; PMID 28501460, 37190036
- MMP14: ExTRI2 (13 up, 0 down); PMID 19243022, 23166329, 16672691, 17534446, 22416254, 24077288, 24563071, 26234766 and 2 more
- BTG2: ExTRI2; PMID 28251885, 15788397
- ASIC1: ExTRI2 (5 up, 0 down); PMID 33184449, 34380759
- PRG4: ExTRI2; PMID 33301961
- MMP10: ExTRI2 (4 up, 0 down); PMID 26802142, 19762781, 16580524
- KCNMA1: ExTRI2 (2 up, 0 down); PMID 33452855
- NTRK3: ExTRI2; PMID 34360553
- AGTR1: ExTRI2 (6 up, 0 down); PMID 27208880, 19286949, 30670978, 24786827
- IDO1: ExTRI2 (9 up, 0 down); PMID 28118532, 19577630, 37418963, 33706053, 21625531, 17367785
- MMP13 (matrix metallopeptidase 13): ExTRI2 (70 up, 1 down); PMID 19714632, 21075784, 16046111, 10765924, 20524115, 26558633, 15860218, 24126863 and 45 more
- GOLGA2: ExTRI2; PMID 33770099
- UBA7: ExTRI2 (2 up, 0 down); PMID 25649257, 31428903
- UBE2L6: ExTRI2; PMID 31428903
- MUC1: ExTRI2; PMID 25971429
- HMGA1: ExTRI2; PMID 33755320
- SYP: ExTRI2 (2 up, 0 down); PMID 24913968, 34759285
- DMP1: ExTRI2 (2 up, 0 down); PMID 20929719, 37774945
- DUSP4: ExTRI2 (4 up, 0 down); PMID 11165042, 11387337, 25444924, 24308939
- GADD45G: ExTRI2; PMID 17178890
- ENPP2: ExTRI2 (4 up, 0 down); PMID 19027716, 22314276
- FSCN1: ExTRI2 (2 up, 0 down); PMID 30396928
- TREM1: ExTRI2; PMID 27017522
- CCL20: ExTRI2 (8 up, 2 down); PMID 19447772, 28602508, 19350575, 28837246, 16232215, 26156812, 23850670, 31936670
- TERT: ExTRI2; PMID 29203363, 21995449
- WEE1: ExTRI2; PMID 15966897, 16533053
- CHRNA2: ExTRI2; PMID 12727221
- HSPA5: ExTRI2 (9 up, 0 down); PMID 20399218, 24970755, 24587347, 34004082, 17341418, 29468822, 29075181
- MAP3K12: ExTRI2 (3 up, 0 down); PMID 25999017, 31775817, 28550372, 37436942
- CASP9: ExTRI2 (5 up, 0 down); PMID 22641480, 12869386, 17005344, 25401971, 17934787
- TGM1: ExTRI2 (2 up, 0 down); PMID 26305102, 35631808
- PIM1: ExTRI2 (2 up, 0 down); PMID 22384197
- KIF2A: ExTRI2 (3 up, 0 down); PMID 36447525
- INPPL1: ExTRI2 (3 up, 0 down); PMID 24924631
- HECTD1: ExTRI2; PMID 33781347
- MIR150: ExTRI2; PMID 35891465
- STAT1: ExTRI2 (4 up, 0 down); PMID 25752945, 16260419, 17933493, 29128906
- EFNA1: ExTRI2 (4 up, 0 down); PMID 11278471
- HIC1: ExTRI2; PMID 19819984
- POU2F2: ExTRI2; PMID 18544347
- CHID1: ExTRI2; PMID 24470346
- MDM2: ExTRI2; PMID 25172547
- CXCL8 (C-X-C motif chemokine ligand 8): ExTRI2 (188 up, 5 down); PMID 9726973, 21112343, 28347884, 18607537, 33581128, 18692129, 23194525, 16197369 and 160 more
- MLKL: ExTRI2; PMID 29391237
- CTSB: ExTRI2 (2 up, 0 down); PMID 27261862, 25452305
- ERN1: ExTRI2 (5 up, 1 down); PMID 19139269, 22470469, 30287689, 26549806, 26787261, 36252772
- ADRB2: ExTRI2 (2 up, 0 down); PMID 15030175
- IER2 (immediate early response 2): ExTRI2 (3 up, 0 down); PMID 10903500, 10854241
- POMC: ExTRI2; PMID 23430746, 30981281, 23701823
- PTP4A3: ExTRI2; PMID 23929599
- RREB1: ExTRI2; PMID 22751122
- CXCL2: ExTRI2 (5 up, 0 down); PMID 27188729, 35074346, 20477948, 26259787, 20357249
- ULBP1: ExTRI2 (2 up, 0 down); PMID 33014157
- DUSP5 (dual specificity phosphatase 5): ExTRI2 (2 up, 1 down); PMID 29018280, 27648363, 22028330, 24308939
- TNFRSF14: ExTRI2 (2 up, 1 down); PMID 21653830, 26840266, 22948392
- CYP2C9: ExTRI2; PMID 24830941, 38103405
- ERCC1: ExTRI2; PMID 33164868
- PROS1: ExTRI2; PMID 34021889, 31616384
- MYLK: ExTRI2; PMID 24722483
- GLO1: ExTRI2; PMID 29511711
- CYP17A1: ExTRI2 (4 up, 0 down); PMID 32199904, 37393747
- IQGAP1: ExTRI2; PMID 24247724
- CTSK: ExTRI2 (4 up, 1 down); PMID 25048708, 32160775, 22562303, 20346376, 26760306, 26059856
- CCND2 (cyclin D2): ExTRI2 (3 up, 0 down); PMID 11082292, 27855694
- AP1M1: ExTRI2 (2 up, 0 down); PMID 31289517
- NCF2: ExTRI2; PMID 16077929
- MAP2K7: ExTRI2 (8 up, 1 down); PMID 16794604, 29381809, 12220515, 31708743, 22461627, 32776229, 16086581, 24713432 and 2 more
- AXIN1: ExTRI2; PMID 12878610
- LAP3: ExTRI2; PMID 8947558
- SERPINB2: ExTRI2; PMID 21314733
- TGFBI: ExTRI2; PMID 32189173
- RAC2: ExTRI2; PMID 11568009
- MIR34A: ExTRI2 (2 up, 0 down); PMID 26667302, 25865700
- KLRK1: ExTRI2 (5 up, 4 down); PMID 17070508, 21277902, 18360276, 37147528, 22802446
- NQO1: ExTRI2 (2 up, 1 down); PMID 18752316, 23535287, 29022012
- ATM: ExTRI2; PMID 30936125, 24810048
- CSF1: ExTRI2 (9 up, 0 down); PMID 31294467, 36517023, 19538937, 21181166, 22264405, 38125365, 35431291
- BSG: ExTRI2 (10 up, 0 down); PMID 20538003, 17869266, 16002723, 20693392, 22280229, 21039753
- MAGED1: ExTRI2; PMID 12376548
- NFE2L2: ExTRI2 (34 up, 5 down); PMID 27912883, 31945188, 25776458, 31351365, 27746696, 24720784, 26548719, 29022012 and 32 more
- SESN2: ExTRI2 (10 up, 0 down); PMID 27793701, 25692450, 24838122, 27171279, 22982090, 30258193, 34765085
- FADD: ExTRI2; PMID 15001534
- RELA: ExTRI2 (5 up, 1 down); PMID 21350211, 19235539, 27421653, 31819506, 24213573, 23417716
- LGALS9: ExTRI2 (2 up, 0 down); PMID 33112295, 30223894
- TGFB2: ExTRI2 (3 up, 0 down); PMID 16564547, 23607596, 19235829
- EIF2A (eukaryotic translation initiation factor 2A): ExTRI2 (2 up, 0 down); PMID 29075181, 19952270
- RPS6KA2: ExTRI2; PMID 8940056
- TLR3: ExTRI2; PMID 18713996
- TFRC: ExTRI2; PMID 31105999
- DNM2: ExTRI2 (2 up, 0 down); PMID 25582828
- LY96: ExTRI2 (3 up, 0 down); PMID 18181766
- ADAMTS2: ExTRI2 (3 up, 0 down); PMID 24752352, 26232334
- JUND: ExTRI2 (11 up, 0 down); PMID 18078968, 26814129, 34236045, 22384197, 18794131, 16984917, 12665585, 27698841 and 5 more
- NSFL1C: ExTRI2; PMID 22245600
- NFATC1: ExTRI2 (22 up, 2 down); PMID 25074339, 33952303, 18650497, 22985747, 30604211, 25397676, 33934091, 24733562 and 16 more
- GDF15: ExTRI2 (8 up, 0 down); PMID 25173462, 34662721, 30146065, 21504622, 22761939
- SAT1: ExTRI2; PMID 12798351, 12470598
- SI (sucrase-isomaltase): ExTRI2; PMID 28402256
- ITGA2: ExTRI2; PMID 36766725
- NEXN: ExTRI2 (2 up, 0 down); PMID 25062485
- GLI1: ExTRI2 (4 up, 1 down); PMID 26235742, 34267186, 30447254, 24393163, 29709677
- PIM3: ExTRI2; PMID 19505587
- STARD5: ExTRI2; PMID 16123165
- ORC1: ExTRI2; PMID 31866342
- TRPC6: ExTRI2 (4 up, 0 down); PMID 4708761, 26718129, 17533154
- PROM1: ExTRI2; PMID 36381313
- DCX: ExTRI2; PMID 14765123, 31640965, 22090513, 27466283, 32074971, 22484849, 17108173, 20715151
- DUX4: ExTRI2; PMID 36196640
- SALL1: ExTRI2; PMID 37681928
- ENC1: ExTRI2; PMID 26637326
- IL27 (interleukin 27): ExTRI2 (7 up, 0 down); PMID 17675254, 28835457, 21112826, 23891538, 30541887, 36690696, 29358273
- MYH14: ExTRI2; PMID 12186945
- JAG1: ExTRI2 (2 up, 0 down); PMID 21843347, 28820432
- TLR9: ExTRI2 (5 up, 0 down); PMID 32194565, 26914888, 22055432
- COL10A1: ExTRI2 (2 up, 0 down); PMID 25091567
- ADAM17: ExTRI2; PMID 26641856
- PTGS1: ExTRI2; PMID 25399887
- PHLDA3: ExTRI2; PMID 25966993
- TP53AIP1: ExTRI2; PMID 30574018
- TAC1 (tachykinin precursor 1): ExTRI2; PMID 20007404
- S1PR1: ExTRI2; PMID 35854395
- GCK: ExTRI2; PMID 19576699, 19246396, 20800677
- ACE: ExTRI2; PMID 21901117
- ABCC1: ExTRI2 (9 up, 0 down); PMID 15880572, 33692840, 26273426
- TYR: ExTRI2 (2 up, 1 down); PMID 29642438, 28590410, 27356239, 24743745, 29019920, 33917957
- PTTG1: ExTRI2; PMID 24213573
- SIX2: ExTRI2; PMID 37681928
- UCA1: ExTRI2; PMID 36200182
- LIF: ExTRI2 (3 up, 0 down); PMID 27562703, 18552402
- PSEN1: ExTRI2 (13 up, 4 down); PMID 18374905, 23707529, 29736859, 32114433, 20036849, 22353755, 22607268
- INF2: ExTRI2; PMID 30741413
- HBEGF: ExTRI2 (9 up, 0 down); PMID 11530010, 26800359, 30769285, 11387261, 20130271, 33303976, 17654528
- KRT17: ExTRI2; PMID 24714933
- F3: ExTRI2 (13 up, 0 down); PMID 16938121, 22771387, 10438480, 18621373, 12925953, 16794185, 15041276, 38201433 and 5 more
- UTS2: ExTRI2 (5 up, 0 down); PMID 24481965, 21627650
- AIM2: ExTRI2; PMID 34006824
- CCL22 (C-C motif chemokine ligand 22): ExTRI2 (3 up, 1 down); PMID 31759853, 37110740, 25222785
- IFITM1: ExTRI2; PMID 20847954
- APP: ExTRI2 (13 up, 1 down); PMID 20143425, 26793112, 29088310, 18436531, 25147119, 12917434, 31686372, 18417733 and 6 more
- APOE: ExTRI2 (6 up, 1 down); PMID 27687241, 16601234, 22171672, 36776072, 21070853, 17553793
- BIRC6: ExTRI2 (3 up, 0 down); PMID 34729249, 27122189
- MIF: ExTRI2 (5 up, 0 down); PMID 16002723, 19428548, 35624475, 20693579, 19920350
- COL3A1 (collagen type III alpha 1 chain): ExTRI2; PMID 12763369
- DCTN6 (dynactin subunit 6): ExTRI2 (4 up, 0 down); PMID 30883017, 25198010, 17699782, 19608275
- BNIP3: ExTRI2 (13 up, 1 down); PMID 30173922, 22297293, 28151469, 28869833, 25967972, 31043087
- SCNN1A: ExTRI2; PMID 25058750
- PLAU: ExTRI2 (45 up, 1 down); PMID 21071923, 23597113, 10942386, 16989819, 23322578, 17264880, 23978400, 15652346 and 25 more
- SPP1: ExTRI2 (17 up, 11 down); PMID 21112343, 24446436, 36191549, 15121739, 18682895, 27959394, 30001635, 30884976 and 13 more
- PGP: ExTRI2 (2 up, 2 down); PMID 35381277, 34876109, 25430880, 25205654
- S100A11: ExTRI2; PMID 37655336
- CASP1: ExTRI2 (5 up, 0 down); PMID 31951974, 37026001, 18263705, 28671985, 24185614
- EDN1: ExTRI2 (18 up, 0 down); PMID 25903653, 20131241, 21216243, 23441162, 20138622, 32382155, 21334436, 24727493 and 6 more
- MSR1: ExTRI2 (9 up, 2 down); PMID 26985867, 26911455, 26363227, 27322603, 10969071, 16100036, 24466325
- CCNB1 (cyclin B1): ExTRI2 (6 up, 2 down); PMID 22580043, 21287681, 26724804, 18431843, 29774099, 15966897, 17368702, 30797877 and 3 more
- TRAF6 (TNF receptor associated factor 6): ExTRI2; PMID 9625770
- SSR4: ExTRI2; PMID 29192233
- NFATC4 (nuclear factor of activated T cells 4): ExTRI2 (2 up, 0 down); PMID 17875713
- CDK1: ExTRI2 (7 up, 4 down); PMID 26053095, 15039780, 12742231, 22580043, 26724804, 25268890, 18431843, 21287681 and 6 more
- WNT11: ExTRI2 (2 up, 0 down); PMID 21875572, 32635983
- TMSB4X: ExTRI2; PMID 21742406
- TNFSF14: ExTRI2 (4 up, 0 down); PMID 35292636, 36450708, 33654222
- IRF1: ExTRI2 (3 up, 1 down); PMID 18401423, 19056926, 21402598, 22182512
- CD40: ExTRI2 (8 up, 0 down); PMID 19164127, 21538324, 19118532, 23244216, 20631174
- HIF1A: ExTRI2 (26 up, 5 down); PMID 20068160, 11978547, 17451682, 37295053, 20110876, 28651835, 18561315, 16732616 and 18 more
- BGLAP: ExTRI2 (10 up, 4 down); PMID 31550547, 19016586, 27959394, 29498687, 20638987, 17397798, 30884976, 24409810 and 7 more
- FAS: ExTRI2 (38 up, 2 down); PMID 16061660, 22305016, 25594018, 19670268, 21745187, 12712406, 18373696, 16162944 and 18 more
- GOLGA5: ExTRI2; PMID 33770099
- NANOG: ExTRI2 (5 up, 0 down); PMID 26939902, 36381313, 26235742, 28249897
- PARK7: ExTRI2; PMID 31868268
- CDC42: ExTRI2 (2 up, 1 down); PMID 34311140, 34782370, 22119396
- FH: ExTRI2 (2 up, 0 down); PMID 34572494
- EPAS1: ExTRI2 (4 up, 0 down); PMID 25866226, 24368849, 20559021, 31148341, 23194660
- GLIPR1: ExTRI2; PMID 18199537
- CD14: ExTRI2 (5 up, 0 down); PMID 29354064, 24083466
- PDCD1LG2: ExTRI2 (6 up, 0 down); PMID 20390427, 17982670
- NCF1 (neutrophil cytosolic factor 1): ExTRI2; PMID 22226830, 8900416
- PRKCD (protein kinase C delta): ExTRI2 (7 up, 0 down); PMID 19116455, 29920240, 30965208, 17951407, 16483929, 19903772
- CXCL5: ExTRI2 (4 up, 0 down); PMID 25993292, 32338995
- IL17C: ExTRI2; PMID 28739826
- IL21: ExTRI2 (2 up, 0 down); PMID 30087184, 24495300
- RNF34: ExTRI2; PMID 25033461
- HAS2: ExTRI2; PMID 34542891
- MAT2A: ExTRI2 (2 up, 0 down); PMID 34148046
- PPP3CA: ExTRI2 (7 up, 0 down); PMID 15564459, 12576482, 25005359, 25623072
- MTDH: ExTRI2 (2 up, 0 down); PMID 29940767, 25204501
- CD80 (CD80 molecule): ExTRI2 (6 up, 0 down); PMID 16237059, 28235615, 15477228, 31072360, 24157331
- ALDH1A1: ExTRI2 (2 up, 0 down); PMID 31966823, 24577091
- HES1: ExTRI2 (2 up, 0 down); PMID 20067572, 16732296
- CNR1: ExTRI2; PMID 29203210
- CYP3A4: ExTRI2 (6 up, 0 down); PMID 15205382, 29440179, 17965521
- HS3ST3B1: ExTRI2; PMID 26575945
- GRIA1: ExTRI2; PMID 31904546, 25031403
- IGFBP3: ExTRI2; PMID 25967972
- DUSP1: ExTRI2 (34 up, 13 down); PMID 17337450, 18403484, 22198506, 18003751, 11330828, 20671228, 29797567, 23871663 and 27 more
- SPHK1: ExTRI2 (2 up, 0 down); PMID 19074142, 25253697
- RACK1: ExTRI2 (3 up, 0 down); PMID 17482134, 26137143
- BRF1: ExTRI2 (4 up, 0 down); PMID 19620725, 23054611, 28552569, 27697617
- LAMC2: ExTRI2 (2 up, 0 down); PMID 26577606, 33536206
- PCNA: ExTRI2 (8 up, 1 down); PMID 37627005, 26530729, 34294368, 26908644, 20397072, 22258892, 38173373, 34239443
- PPA1: ExTRI2; PMID 8940056
- IL13 (interleukin 13): ExTRI2 (8 up, 0 down); PMID 19607912, 17389581, 26302934, 14623117, 36373718
- ADAMTS5: ExTRI2 (3 up, 0 down); PMID 32933893, 31497227
- SDC4: ExTRI2; PMID 25491150
- PENK: ExTRI2 (2 up, 0 down); PMID 11355693, 16300887
- MAP3K13: ExTRI2 (2 up, 0 down); PMID 27511108, 18856057, 31775817
- ATP7A: ExTRI2; PMID 35367340
- TLR7: ExTRI2 (2 up, 0 down); PMID 29872132
- PLVAP: ExTRI2 (2 up, 0 down); PMID 30394679
- KRAS: ExTRI2; PMID 22751122
- TGFB1I1: ExTRI2; PMID 26416447, 31387985
- IL12B: ExTRI2 (13 up, 10 down); PMID 17347151, 20483637, 23212638, 37651886, 28001907, 19380768, 23679818, 21112826 and 7 more
- ELK1: ExTRI2 (14 up, 0 down); PMID 19620725, 19133325, 17590509, 9405416, 14611688, 9822758, 27466283, 10748095 and 11 more
- PLAT: ExTRI2 (3 up, 0 down); PMID 21314733, 15207722
- HPSE: ExTRI2; PMID 15109255
- PRL: ExTRI2 (2 up, 0 down); PMID 28270036, 12843210
- EFNB1: ExTRI2; PMID 25643922
- PLG: ExTRI2; PMID 19030175
- APLN: ExTRI2; PMID 16723381
- YWHAG: ExTRI2 (3 up, 0 down); PMID 19393026, 25711139
- HRH4 (histamine receptor H4): ExTRI2; PMID 29863427
- GAP43: ExTRI2 (3 up, 0 down); PMID 24913968, 32416188, 35347634
- ANXA5: ExTRI2; PMID 18434301
- FOXO1: ExTRI2 (10 up, 3 down); PMID 27936150, 21075101, 22474074, 17005604, 30728292, 24812285, 24452601, 29158051 and 7 more
- MMP26 (matrix metallopeptidase 26): ExTRI2 (7 up, 0 down); PMID 20074375, 25566961, 31485617, 25091573
- GADD45A: ExTRI2 (31 up, 1 down); PMID 19648647, 11429707, 19714865, 16973625, 24432310, 11150309, 20955365, 34792103 and 15 more
- PPARD: ExTRI2 (3 up, 0 down); PMID 26655383, 17341418, 31369777
- EBI3 (Epstein-Barr virus induced 3): ExTRI2; PMID 36916737
- SLA2: ExTRI2; PMID 16623714
- LGALS4: ExTRI2 (2 up, 0 down); PMID 17590509, 12324941
- SHH: ExTRI2; PMID 22641094
- GSTK1: ExTRI2; PMID 11522656
- EGLN1: ExTRI2; PMID 25647640
- HAS1: ExTRI2; PMID 24627146
- ETV4: ExTRI2; PMID 11605034
- DRAM1: ExTRI2 (2 up, 0 down); PMID 19949306, 19706754
- AVPR2: ExTRI2; PMID 19587140
- LMNA: ExTRI2; PMID 20388542
- LGR5: ExTRI2 (3 up, 0 down); PMID 22923033, 19521338
- VPS4A: ExTRI2; PMID 35786171
- MAP2K3: ExTRI2; PMID 33610944
- TNFRSF1B: ExTRI2 (2 up, 0 down); PMID 21809341, 9743209
- ADAMTS4: ExTRI2 (6 up, 0 down); PMID 23438438, 22832115, 28956662
- CSF1R: ExTRI2 (4 up, 1 down); PMID 37627005, 16455978, 22258892, 19528235
- CRP: ExTRI2 (2 up, 0 down); PMID 20538278
- ACO1: ExTRI2; PMID 28672025
- ACHE: ExTRI2 (7 up, 0 down); PMID 16715131, 18385943
- HGF (hepatocyte growth factor): ExTRI2 (10 up, 1 down); PMID 18491380, 17204543, 18772314, 19957370, 16684952, 28783177, 22749438, 21946856 and 1 more
- CALCA: ExTRI2 (4 up, 0 down); PMID 17481780, 22528462, 10620499
- CCN5: ExTRI2; PMID 16939222
- ACACA: ExTRI2; PMID 31118679, 33900847
- PON2: ExTRI2 (5 up, 0 down); PMID 23047827, 23743621
- PLSCR1: ExTRI2 (3 up, 0 down); PMID 16260419
- PLAUR: ExTRI2 (21 up, 1 down); PMID 32911323, 15040011, 9674706, 22261521, 15963460, 21081472, 10406935, 36430487 and 5 more
- SLC28A2: ExTRI2 (2 up, 0 down); PMID 17013559
- ADM: ExTRI2; PMID 19616043
- MAPK14: ExTRI2 (10 up, 3 down); PMID 17414734, 33019717, 15585341, 28782507, 37849727, 12029621, 18703324, 10652349 and 6 more
- VEGFC (vascular endothelial growth factor C): ExTRI2 (4 up, 1 down); PMID 27713159, 36872924, 36766725, 17425689, 21034514
- KLF6: ExTRI2 (3 up, 1 down); PMID 25212220, 33052879, 19333010, 22486562
- CELF1: ExTRI2; PMID 33845055
- PGF: ExTRI2 (2 up, 0 down); PMID 22683469, 23163860
- KIF5A: ExTRI2; PMID 37386082
- CDK5RAP3: ExTRI2; PMID 31829413
- CASP12: ExTRI2 (2 up, 0 down); PMID 20399218, 23934445, 22638597
- CACNB3 (calcium voltage-gated channel auxiliary subunit beta 3): ExTRI2; PMID 21040760
- HMGA2: ExTRI2; PMID 24610935
- PINK1: ExTRI2 (2 up, 0 down); PMID 26892626, 35187930
- PCK2: ExTRI2; PMID 18950706, 20797423, 12217859
- CD55: ExTRI2; PMID 16079188
- CD38: ExTRI2; PMID 17322278
- CHSY1: ExTRI2; PMID 30423352
- ELN (elastin): ExTRI2 (3 up, 4 down); PMID 24661418, 19709383, 32160775, 30401690
- CHUK: ExTRI2; PMID 23188524
- F2RL1: ExTRI2; PMID 19023130
- CLDN2 (claudin 2): ExTRI2 (2 up, 0 down); PMID 24662742
- ARG1 (arginase 1): ExTRI2; PMID 28501460, 37190036
- IGFBP1 (insulin like growth factor binding protein 1): ExTRI2 (6 up, 1 down); PMID 17640761, 28270036, 23105097, 17645865, 33780908
- FTO: ExTRI2; PMID 36463389
- MVP: ExTRI2 (2 up, 0 down); PMID 23820674
- NKD1: ExTRI2; PMID 21875572
- ANGPT2: ExTRI2 (2 up, 0 down); PMID 35260712, 17287278
- CTSL (cathepsin L): ExTRI2 (3 up, 0 down); PMID 27901001
- SRR: ExTRI2; PMID 21939517
- FBXO32: ExTRI2 (5 up, 0 down); PMID 32735910, 26052151, 15746179
- ULBP2: ExTRI2; PMID 18706445
- TBX21: ExTRI2 (2 up, 0 down); PMID 16237070, 34926662
- RBFOX3: ExTRI2; PMID 24913968
- MIEF1: ExTRI2 (3 up, 0 down); PMID 30875659, 31011291
- IL2RA: ExTRI2 (3 up, 1 down); PMID 19324083, 11927626
- PRSS3: ExTRI2; PMID 37395651
- FOS: ExTRI2 (75 up, 5 down); PMID 35563758, 9662337, 8846788, 20331627, 25074339, 17085440, 9277460, 9507016 and 82 more
- MIR34B: ExTRI2 (3 up, 0 down); PMID 33649241
- PPP1R15A: ExTRI2 (2 up, 0 down); PMID 25204313, 15225883
- APOD (apolipoprotein D): ExTRI2 (7 up, 0 down); PMID 23936587, 21526344, 21688324
- LPAR3: ExTRI2; PMID 22314276
- CREB1: ExTRI2 (2 up, 1 down); PMID 18383274, 17893915, 22706709, 14687664, 35215985
- RORA: ExTRI2; PMID 25003192
- DDB2 (damage specific DNA binding protein 2): ExTRI2; PMID 23114715
- NGF: ExTRI2 (14 up, 1 down); PMID 18758067, 19954754, 17305717, 17651887, 21241747, 27468746, 35430372, 23958840 and 1 more
- NLRC4: ExTRI2; PMID 28241317
- MAP3K5: ExTRI2 (8 up, 2 down); PMID 14629743, 23633919, 24210125, 18216097, 33610944, 25296712, 28702328, 29627323 and 3 more
- BTN3A1: ExTRI2; PMID 36632221
- AURKB: ExTRI2 (2 up, 0 down); PMID 18431843
- EGF: ExTRI2 (2 up, 0 down); PMID 33303976, 36343453
- SKIL: ExTRI2; PMID 19383336
- CAPN2: ExTRI2 (3 up, 0 down); PMID 20070945
- HAVCR1: ExTRI2; PMID 37011503
- CAT: ExTRI2 (5 up, 2 down); PMID 28782507, 28826225, 29191451, 12905631, 25995631, 25199681
- IAPP: ExTRI2 (6 up, 0 down); PMID 21589925, 21116608
- LGALS13: ExTRI2 (3 up, 0 down); PMID 23836896
- PSPC1: ExTRI2; PMID 26413787
- SOCS3: ExTRI2 (14 up, 0 down); PMID 21367976, 28165482, 22766240, 25035930, 19056984, 22561846, 18571793, 37646261 and 3 more
- ATG7: ExTRI2 (7 up, 0 down); PMID 26122393, 21300795, 20368806, 30266318, 33463478
- BRCA1: ExTRI2 (2 up, 0 down); PMID 16914727, 12082091, 11692153
- TNFRSF10A: ExTRI2 (11 up, 2 down); PMID 26822174, 30317758, 29070784, 27033605, 23857473, 23007278, 22946656, 16618764 and 1 more
- S100A7A: ExTRI2; PMID 36982421
- CXCR3: ExTRI2; PMID 29910805
- NRL: ExTRI2 (2 up, 0 down); PMID 22354990
- ALOX15: ExTRI2 (2 up, 0 down); PMID 29555013
- SLTM: ExTRI2; PMID 34435890
- RASA1: ExTRI2; PMID 8999845
- AKR1B1: ExTRI2; PMID 18315703
- TWIST1: ExTRI2 (3 up, 0 down); PMID 23393199, 25501015, 23557251, 31383001
- PARP1: ExTRI2 (10 up, 0 down); PMID 17218956, 24624962, 27058626, 25401971, 23045269, 21435358, 37566135, 29873042 and 2 more
- TIMP3: ExTRI2 (3 up, 1 down); PMID 17546624, 28533328, 25028693, 33730072

Regulator: MAPK8 (mitogen-activated protein kinase 8)
